5,10,15,20-tetrakis(4-sulfonatophenyl)porphyrinato iron(III) chloride
Mus musculus, Comparative Toxicogenomics Database, MeSH C466420

Interactions in context:
- 5,10,15,20-tetrakis(4-sulfonatophenyl)porphyrinato iron(III) chloride inhibits the reaction [Dietary Fats inhibits the reaction [INS1 protein binds to PIK3R1 protein]] (PMID 19682478)
- 5,10,15,20-tetrakis(4-sulfonatophenyl)porphyrinato iron(III) chloride inhibits the reaction [Dietary Fats inhibits the reaction [INS1 protein results in increased activity of PIK3R1 protein]] (PMID 19682478)
- 5,10,15,20-tetrakis(4-sulfonatophenyl)porphyrinato iron(III) chloride inhibits the reaction [Dietary Fats inhibits the reaction [INS1 protein results in increased phosphorylation of INSR protein]] (PMID 19682478)
- 5,10,15,20-tetrakis(4-sulfonatophenyl)porphyrinato iron(III) chloride inhibits the reaction [Dietary Fats inhibits the reaction [INS1 protein results in increased phosphorylation of IRS1 protein]] (PMID 19682478)
- 5,10,15,20-tetrakis(4-sulfonatophenyl)porphyrinato iron(III) chloride inhibits the reaction [Dietary Fats results in increased expression of INS1 protein] (PMID 19682478)
- 5,10,15,20-tetrakis(4-sulfonatophenyl)porphyrinato iron(III) chloride inhibits the reaction [Dietary Fats results in increased metabolism of INSR protein] (PMID 19682478)
- 5,10,15,20-tetrakis(4-sulfonatophenyl)porphyrinato iron(III) chloride inhibits the reaction [Dietary Fats results in increased metabolism of IRS1 protein] (PMID 19682478)
- 5,10,15,20-tetrakis(4-sulfonatophenyl)porphyrinato iron(III) chloride inhibits the reaction [TNF protein results in increased expression of SELE protein] (PMID 19330446)
- 5,10,15,20-tetrakis(4-sulfonatophenyl)porphyrinato iron(III) chloride inhibits the reaction [TNF protein results in increased expression of VCAM1 protein] (PMID 19330446)

Effects on cell and tissue processes:
- 5,10,15,20-tetrakis(4-sulfonatophenyl)porphyrinato iron(III) chloride inhibits the reaction [Hemin results in increased apoptotic process], in Cell Line, Cerebral Cortex, Microvessels (PMID 20737478)
- 5,10,15,20-tetrakis(4-sulfonatophenyl)porphyrinato iron(III) chloride inhibits the reaction [TNF protein results in increased cell-cell adhesion], in Cerebral Cortex, Endothelial Cells, Cell Line, Transformed (PMID 19330446)
